MNXR160976: Phospholipase A2 (18:2(9Z,12Z)/18:3(9Z,12Z,15Z)) (phosphatidylethanolamine)

Reaction: 1-18:2(9Z,12Z)-2-lysophosphatidylethanolamine + (9Z,12Z,15Z)-octadecatrienoate = Phosphatidylethanolamine(18:2(9Z,12Z)/18:3(9Z,12Z,15Z)) + H2O
Not balanced or not checked.
Compounds:
- 1-18:2(9Z,12Z)-2-lysophosphatidylethanolamine (MNXM1091656; biggM:1agpe182)
- (9Z,12Z,15Z)-octadecatrienoate (MNXM1108303; chebi:32387), C18H29O2, charge -1, SMILES CC/C=C\C/C=C\C/C=C\CCCCCCCC(=O)[O-]
- Phosphatidylethanolamine(18:2(9Z,12Z)/18:3(9Z,12Z,15Z)) (MNXM1093893; biggM:pe182n6183n3)
- H2O (WATER; mnx:WATER), H2O, charge 0, SMILES [H]O[H]

The same reaction in each source database:
- BiGG PLA2PE_LNA_ALNA_c (Phospholipase A2 (18:2(9Z,12Z)/18:3(9Z,12Z,15Z)) (phosphatidylethanolamine)): H+ + Alpha-Linolenic acid, C18:3, n-3 + 1-18:2(9Z,12Z)-2-lysophosphatidylethanolamine = H2O H2O + Phosphatidylethanolamine(18:2(9Z,12Z)/18:3(9Z,12Z,15Z))
